Testosterone biosynthetic pathway
Alcohol and the Male Reproductive System. Mary Ann Emanuele, et al. Alcohol Res Health. 2001;25(4):282-287. PMC6705705, Figure 2

Testosterone biosynthetic pathway. Multiple enzymes are necessary to synthesize testosterone. These are shown to the right of the arrows. The arrows indicate the different steroid precursors of testosterone that are synthesized at each step.StAR = steroidogenic acute regulatory protein

Automatic matches of the figure's words to Homo sapiens gene names (unchecked): CYP19A1, CYP17A1, CYP11A1, STAR
